Pathway figure: Two major arginine metabolic pathways: NO synthesis vs
Paper: Correction of arginine metabolism with sepiapterin—the precursor of nitric oxide synthase cofactor BH4—induces immunostimulatory-shift of breast cancer. Xunzhen Zheng, et al. Biochem Pharmacol. ;176:113887-113887. PMC7842273, F1
Possible Homo sapiens genes, matched automatically to the figure's text: ASL, OTC, GCH1, ARG1, ARG2, AMD1
Possible Mus musculus genes, matched automatically to the figure's text: Asl, Otc, Nos2, Nos3, Arg1, Arg2, Amd1

Caption: Two major arginine metabolic pathways: NO synthesis vs. polyamine synthesis pathways. A) Arginine metabolic pathways: NO synthesis pathway is shown in red, while polyamine synthesis pathways are shown in green. B) Antagonistic relationship between NO and polyamine synthesis pathways. Abbreviations: ADC: Arginine decarboxylase; AGAT: Arginine:glycine amidinotransferase; AMD1: Adenosylmethionine decarboxylase 1; ARG1/2: Arginase 1/2; ASL: Argininosuccinate lyase; ASS; BH4: tetrahydrobiopterin; GCH1: GTP cyclohydrolase I; GTP: Guanosine-5′-triphosphate; NO: nitric oxide; NFκB: Nuclear factor kappa B; Myc: Avian myelocytomatosis viral oncogene; NOS1–3: nitric oxide synthase 1–3; ODC1: Ornithine decarboxylase 1; OTC: Ornithine transcarbamylase; SEP: Sepiapterin.
